superpathway of isoflavonoids (via naringenin)

26 reactions in ModelSEED biochemistry, ordered through shared intermediates.

1. flavanone,2-oxoglutarate:oxygen oxidoreductase (dehydrating) (rxn01768): O2 + 2-Oxoglutarate + Naringenin => H2O + CO2 + Succinate + H+ + Apigenin. EC 1.14.11.22
2. apigenin,NADPH:oxygen oxidoreductase (isoflavanone-forming) (rxn24422): NADPH + O2 + 4 H+ + Apigenin => H2O + NADP + 2-Hydroxy-2,3-dihydrogenistein. EC 1.14.13.86
3. 2-hydroxy-2,3-dihydrogenistein hydro-lyase (genistein-forming) (rxn04608): 2-Hydroxy-2,3-dihydrogenistein => H2O + H+ + Genistein. EC 4.2.1.105
4. S-Adenosyl-L-methionine:isoflavone 4-O'-methyltransferase (rxn02098): S-Adenosyl-L-methionine + Genistein <=> S-Adenosyl-homocysteine + H+ + Biochanin A. EC 2.1.1.212, 2.1.1.46
5. biochanin A,NADPH:oxygen oxidoreductase (3'-hydroxylating) (rxn07590): NADPH + O2 + H+ + Biochanin A => H2O + NADP + Pratensein. EC 1.14.13.52
6. RXN-1541.c (rxn23710): NADPH + O2 + H+ + Naringenin => H2O + NADP + 2-Hydroxy-2,3-dihydrogenistein. EC 1.14.13.-
7. RXN-5501.c (rxn24104): S-Adenosyl-L-methionine + 2-Hydroxy-2,3-dihydrogenistein <=> S-Adenosyl-homocysteine + H+ + 2,5,7-trihydroxy-4'-methoxyisoflavanone
8. RXN-5502.c (rxn24105): 2,5,7-trihydroxy-4'-methoxyisoflavanone => H2O + H+ + Biochanin A
9. unnamed reaction (rxn41385): O2 + Biochanin A + Reduced flavin <=> H2O + H+ + Pratensein + Flavin. EC 1.14.14.88
10. RXN-7224.c (rxn24262): NADP + (+-)-Dalbergioidin <=> NADPH + 2 H+ + 2'-Hydroxygenistein. EC 1.3.1.51
11. RXN-7142.c (rxn24248): DMAPP + 2'-Hydroxygenistein => PPi + H+ + Luteone. EC 2.5.1.-, 2.5.1.1
12. RXN-7225.c (rxn24263): DMAPP + (+-)-Dalbergioidin => PPi + Kievitone
13. RXN-7650.c (rxn24347): NADPH + O2 + Naringenin => 2 H2O + NADP + Apigenin
14. unnamed reaction (rxn45031): O2 + Apigenin + 2 Reduced flavin <=> H2O + H+ + 2-Hydroxy-2,3-dihydrogenistein + 2 Flavin
15. RXN-7686.c (rxn24378): O2 + 2-Oxoglutarate + Naringenin => H2O + CO2 + Succinate + H+ + Apigenin. EC 1.14.11.22
16. unnamed reaction (rxn43815): O2 + Naringenin + Reduced flavin <=> H2O + H+ + 2-Hydroxy-2,3-dihydrogenistein + Flavin. EC 1.14.14.87
17. unnamed reaction (rxn43950): O2 + Naringenin + Reduced flavin <=> 2 H2O + 2 H+ + Apigenin + Flavin
18. formononetin,NADPH:oxygen oxidoreductase (2'-hydroxylating) (rxn04459): NADPH + O2 + H+ + Genistein => H2O + NADP + 2'-Hydroxygenistein. EC 1.14.13.89
19. RXN-7226.c (rxn24264): DMAPP + 2'-Hydroxygenistein => PPi + 2,3-dehydrokievitone. EC 2.5.1.1
20. RXN-7227.c (rxn24265): NADPH + 2 H+ + 2,3-dehydrokievitone <=> NADP + Kievitone
21. S-adenosyl-L-methionine:hydroxyisoflavone 7-O-methyltransferase (rxn04609): S-Adenosyl-L-methionine + Genistein <=> S-Adenosyl-homocysteine + Prunetin. EC 2.1.1.150
22. RXN-7143.c (rxn24249): DMAPP + Genistein => PPi + H+ + Wighteone. EC 2.5.1.-, 2.5.1.1
23. RXN-7779.c (rxn24436): DMAPP + 2'-Hydroxygenistein => PPi + Licoisoflavone A. EC 2.5.1.-, 2.5.1.1
24. RXN-7780.c (rxn24437): DMAPP + Genistein => PPi + 3'-prenyl-5,7,4'-trihydroxyisoflavone. EC 2.5.1.-, 2.5.1.1
25. RXN-7781.c (rxn24438): DMAPP + Genistein => PPi + 8-prenyl-5,7,4'-trihydroxyisoflavone. EC 2.5.1.-, 2.5.1.1
26. unnamed reaction (rxn46478): O2 + Genistein + Reduced flavin <=> H2O + H+ + 2'-Hydroxygenistein + Flavin

Classes: Isoflavonoid Phytoalexin Biosynthesis; Isoflavonoid Biosynthesis; Phytoalexin Biosynthesis; Flavonoid Biosynthesis; Phenylpropanoid Derivative Biosynthesis; Secondary Metabolite Biosynthesis

Contains: isoflavonoid biosynthesis II; kievitone biosynthesis; wighteone and luteone biosynthesis